Prickle2 (MGI:MGI:1925144)
GO-CAM causal activity model. Organism: Mus musculus.

Annotated activities:
- Prickle2 acts causally upstream of or within establishment or maintenance of epithelial cell apical/basal polarity (occurs in saccule; occurs in sensory hair cell) [direct assay: PMID 17376975]
- PR:000045529 acts causally upstream of or within blastocyst formation (occurs in early embryo) [mutant phenotype: PMID 22333836]
- Prickle2 acts causally upstream of or within neuron projection development [mutant phenotype: PMID 19788910]
- Prickle2 acts causally upstream of or within establishment or maintenance of epithelial cell apical/basal polarity (occurs in utricle; occurs in sensory hair cell) [direct assay: PMID 17376975]
- PR:000045529 acts causally upstream of or within trophectodermal cell fate commitment (occurs in early embryo) [mutant phenotype: PMID 22333836]
- PR:000045529 acts causally upstream of or within establishment of cell polarity (occurs in early embryo) [mutant phenotype: PMID 22333836]
- Prickle2 has protein binding; input Dvl1 [physical interaction: PMID 19788910]
Other statements:
- PR:000045529 (located in nucleus (part of 2-cell stage embryo)) [direct assay: PMID 22333836]
- PR:000045529 (located in nucleus (part of 4-8 cell stage embryo)) [direct assay: PMID 22333836]
- Prickle2 (located in apicolateral plasma membrane (part of saccule; part of sensory hair cell)) [direct assay: PMID 17376975]
- Prickle2 (located in apicolateral plasma membrane (part of sensory hair cell; part of utricle)) [direct assay: PMID 17376975]
- Prickle2 (located in cytoplasm (part of blastocyst)) [direct assay: PMID 22333836]
- Prickle2 (located in cytoplasm (part of compacted morula)) [direct assay: PMID 22333836]
- Prickle2 (located in lateral plasma membrane (part of sensory hair cell; part of saccule)) [direct assay: PMID 17376975]
- Prickle2 (located in lateral plasma membrane (part of sensory hair cell; part of utricle)) [direct assay: PMID 17376975]